Reaction: Unknown (MNXM1104963) + NADP(+) (MNXM5) = 2,3-Diketo-D-glucose (MNXM165595) + NADPH (MNXM738702)
Not balanced or not checked.

The same reaction in each source database:
- SABIO-RK: H+ + NADPH + 2,3-Diketo-D-glucose = Unknown + NADP+

Names: aldose reductase
EC numbers: 1.1.1.21 (aldose reductase)
Source identifiers: SABIO-RK 10796
MetaNetX MNXR130050
